ZNF33B
Organism: Homo sapiens
Identifier: Q06732
Protein name: Zinc finger protein 33B

Regulation collected from pathway and interaction resources:
- Transcription factors without a cited paper, each regulates transcription of ZNF33B: STAT1 [KEGG, PAZAR, DoRothEA confidence A]; STAT2 [HOCOMOCO, KEGG, DoRothEA confidence C]
- Binding partners, no direction known: HAP1 [HPRD, Lit-BM-17, SPIKE; PMID 16169070, 15383276, 16713569]

Intercellular roles and location: intracellular